Reactions and enzymes of one metabolic pathway
- phosphatidylserine decarboxylase (EC 4.1.1.65) [Homo sapiens PISD; Mus musculus Pisd; Saccharomyces cerevisiae S288C PSD1, PSD2; Escherichia coli K-12 psd; Arabidopsis thaliana PSD1, PSD2, PSD3; Bacillus subtilis subsp. subtilis str. 168 psd]: phosphatidyl-L-serine = phosphatidylethanolamine + CO2
   note: natural substrates
   ids: KEGG R02055; MetaCyc PHOSPHASERDECARB-RXN; SABIO-RK 2072; BRENDA BR326
- archaetidylserine synthase (EC 2.7.8.38); CDP-diacylglycerol-serine O-phosphatidyltransferase (EC 2.7.8.8) [Saccharomyces cerevisiae S288C CHO1; Escherichia coli K-12 pssA; Bacillus subtilis subsp. subtilis str. 168 pssA]: CDP-diacylglycerol + L-serine = CMP + (3-sn-phosphatidyl)-L-serine
   note: natural substrates, generic
   ids: KEGG R01800; MetaCyc PHOSPHASERSYN-RXN; BRENDA BR47912
Gene names in square brackets are Swiss-Prot proteins with that EC number.

Pathway: phosphatidylserine and phosphatidylethanolamine biosynthesis I (MetaCyc pathway; reactions matched in BKMS-react)